microRNA: hsa-miR-875-3p
Species: Mus musculus
Database: miRTarBase
Content: experimentally tested microRNA to target interactions; genes are those of the organism named

Weak evidence from HITS-CLIP聽, PMID 24038734 (1):
Map1b
